RHEA:70679: glycine betaine(in) + H(+)(in) = glycine betaine(out) + H(+)(out)

Left side:
- glycine betaine (inside): CHEBI:17750; formula C5H11NO2, charge 0; SMILES C[N+](C)(C)CC(=O)[O-]
- H(+) [hydron] (inside): CHEBI:15378; formula H, charge 1; SMILES [H+]
Right side:
- glycine betaine (outside): CHEBI:17750; formula C5H11NO2, charge 0; SMILES C[N+](C)(C)CC(=O)[O-]
- H(+) [hydron] (outside): CHEBI:15378; formula H, charge 1; SMILES [H+]
Reaction SMILES (left to right): C[N+](C)(C)CC(=O)[O-].[H+]>>C[N+](C)(C)CC(=O)[O-].[H+]
Status: approved, transport across a membrane, chemically balanced.
Cross-references: EcoCyc TRANS-RXN-29A; MetaCyc TRANS-RXN-29A

Literature: PMID:12893527
